MNXR161230: Phospholipid: diacylglycerol acyltransferase (16:1(9Z)/20:5(5Z,8Z,11Z,14Z,17Z)/20:4(5Z,8Z,11Z,14Z))

Reaction: 1,2-Diacyl-sn-glycerol(16:1(9Z)/20:5(5Z,8Z,11Z,14Z,17Z)) + Phosphatidylcholine(16:1(9Z)/20:4(5Z,8Z,11Z,14Z)) = 1-16:1(9Z)-2-lysophosphatidylcholine + Triacylglycerol (16:1(9Z)/20:5(5Z,8Z,11Z,14Z,17Z)/20:4(5Z,8Z,11Z,14Z))
Not balanced or not checked.

The same reaction in each source database:
- BiGG PLDAGAT_HDE_EPA_ARA_PC_3_c (Phospholipid: diacylglycerol acyltransferase (16:1(9Z)/20:5(5Z,8Z,11Z,14Z,17Z)/20:4(5Z,8Z,11Z,14Z))): 1-16:1(9Z)-2-lysophosphatidylcholine + Triacylglycerol (16:1(9Z)/20:5(5Z,8Z,11Z,14Z,17Z)/20:4(5Z,8Z,11Z,14Z)) = 1,2-Diacyl-sn-glycerol(16:1(9Z)/20:5(5Z,8Z,11Z,14Z,17Z)) + Phosphatidylcholine(16:1(9Z)/20:4(5Z,8Z,11Z,14Z))
